Organism: Homo sapiens
Source: DisGeNet, disease

Members (7):
- ABAT, CRH, ERCC6, FOLR1, MECP2, RPS6KA3, VDAC1

Category: Developmental Psychomotor Disorders